EC 3.6.3.21: polar-amino-acid-transporting ATPase (BRENDA)
Reaction: ATP + H2O + polar amino acid/out = ADP + phosphate + polar amino acid/in
Class: Hydrolases > Acting on acid anhydrides > Acting on acid anhydrides to catalyse transmembrane movement of substances
Synonyms: AAP, AAP1, AAP7, AAP8, amino acid permease, amino acid permease 1, amino acid permease 7, amino acid permease 8, amino acid transceptor, BcaP, branched-chain amino acid permease, CTRA, GAP1, gap1 gene product, Gap1 permease, Gap1p, general amino acid permease, HisJ, HisP, histidine permease, LHT1, lysine histidine transporter 1, lysine permease, lysine-specific permease, lysine-specific transporter, LysP, More, PcGap1, transporting amino acid transceptor, VfAAP1